Complex: Grk6-Ags3-Galphai2 complex, CXCL8 activated
Species: Mus musculus
Database: CORUM
Description: AGS3 complexes with Galphai2 and GRK6 to modulate CXCR2-mediated cellular functions including second messenger production, MAP kinase activation and chemotaxis.
Synonyms: Grk6-Gpsm1-Gnai2 complex, CXCL8 activated
Functions: chemokine-mediated signaling pathway
Cell line: RBL-2H3 cells (rat basophilic leukemia cells), expressing CXCR2, human neutrophils, murine neutrophi
Purification: anti bait coimmunoprecipitation
Reference: PMID 24510965

Subunits (3):
- Grk6 (G protein-coupled receptor kinase 6): G protein-coupled receptor kinase 6
- Gpsm1 (G-protein signalling modulator 1 (AGS3-like, C. elegans)): G-protein-signaling modulator 1
- Gnai2 (G protein subunit alpha i2): Guanine nucleotide-binding protein G
